A) Nrf2 regulates the DNA methylation level of the RANKL promoter through Dnmt3a, thereby influencing RANKL expression [37]
Impact of reactive oxygen species on bone regeneration in diabetes: Mechanisms and therapeutic strategies. Keyue Tian, et al. Redox Biol. 2025 Dec;88(NA). PMC12685558, F1

A) Nrf2 regulates the DNA methylation level of the RANKL promoter through Dnmt3a, thereby influencing RANKL expression [37]. B) An increase in ROS concentration hinders OB differentiation. ROS can affect the Wnt/β-catenin signaling pathway in OBs, inducing them to express OPG, which inhibits OC differentiation. β-catenin activates the transcription of osteogenic markers to promote OB activity. Wnt proteins prevent the degradation of β-catenin, maintaining OC precursor cells [[38], [39], [40]]
